Causal activity model. Organism: Homo sapiens.

1. immune receptor activity, enabled by FCGR3A [PMID 10318937]
   occurs in: plasma membrane (part of mature NK T cell) [GO_REF:0000033]
   part of: natural killer cell degranulation [PMID 25786175, PMID 28652325]
   is causally upstream of, positive effect (+) step 2 (PRF1 calcium ion binding) [PMID 10318937]
2. calcium ion binding, enabled by PRF1 [GO_REF:0000024]
   occurs in: immunological synapse [GO_REF:0000024]
   part of: T cell mediated cytotoxicity [GO_REF:0000024]
   directly positively regulates (+) step 3 (PRF1 wide pore channel activity) [GO_REF:0000024]
3. wide pore channel activity, enabled by PRF1 [PMID 20038786]
   input: GZMB [PMID 20038786]
   occurs in: plasma membrane [PMID 20038786]
   part of: protein transmembrane transport (part of protein import) [PMID 20038786]
   directly positively regulates (+) step 4 (GZMB serine-type endopeptidase activity) [PMID 20038786]
4. serine-type endopeptidase activity, enabled by GZMB [PMID 20038786]
   occurs in: cytoplasm [PMID 20038786]
   part of: granzyme-mediated programmed cell death signaling pathway [PMID 20038786]

Gene products: FCGR3A, GZMB, PRF1

Model: Perforin maturation leading to granzyme-mediated programmed cell death signaling pathway (Human)